ELF4
Organism: Homo sapiens
Identifier: Q99607
Protein name: ETS-related transcription factor Elf-4

Regulation collected from pathway and interaction resources:
MAPK8 (Mitogen-activated protein kinase 8) acts on ELF4 [PhosphoSite, iPTMnet; PMID 16581786, 21465527, 25081543]
ATM (Serine-protein kinase ATM) inhibits ELF4 [REACH, SIGNOR; PMID 27932483, 21616937]
CDK2 (Cyclin-dependent kinase 2) acts on ELF4 [HPRD, PhosphoSite, RLIMS-P, iPTMnet, phosphoELM; PMID 16581786]
HIPK2 (Homeodomain-interacting protein kinase 2) acts on ELF4 [PhosphoSite, Sparser; PMID 30890658]
PML (Protein PML) activates ELF4 [HPRD, InnateDB, Wang; PMID 14976184]
SUMO1 (Small ubiquitin-related modifier 1) inhibits ELF4 [SPIKE; PMID 16904644]
SUMO2 (Small ubiquitin-related modifier 2) inhibits ELF4 [SPIKE; PMID 16904644]
TBK1 (Serine/threonine-protein kinase TBK1) activates ELF4 [InnateDB, SIGNOR; PMID 24185615]
Signalling regulators without a cited paper, each activates ELF4: PSTPIP1 [KEGG]
E2F1 (Transcription factor E2F1) induces transcription of ELF4 [ExTRI, NTNU.Curated, SIGNOR, TFactS, DoRothEA confidence D; PMID 20805247]
KDM6A (Lysine-specific demethylase 6A) represses transcription of ELF4 [SIGNOR; PMID 29736013]
NPM1 (Nucleophosmin) induces transcription of ELF4 [TRRUST; PMID 23393136]
SP1 (Transcription factor Sp1) induces transcription of ELF4 [GEREDB, TRRUST, DoRothEA confidence D; PMID 15907486]
TP53 (Cellular tumor antigen p53) represses transcription of ELF4 [ExTRI, TFactS, TRRUST, DoRothEA confidence A; PMID 20805247]
hsa-let-7f-5p targets the mRNA of ELF4 [miRTarBase; PMID 22894925]
hsa-miR-124-3p targets the mRNA of ELF4 [miRTarBase; PMID 31624087]
Phosphorylation at Ser369 by HIPK2 [PhosphoSite, Sparser; PMID 30890658]
Phosphorylation at Ser641 by MAPK8 [PhosphoSite]
Phosphorylation at Thr643 by CDK2 [HPRD, PhosphoSite, phosphoELM]
Phosphorylation at Ser648 by CDK2 [HPRD, PhosphoSite, RLIMS-P, phosphoELM; PMID 16581786]
Binding partners, no direction known: RUNX1 [HINT, HPRD, SPIKE; PMID 10207087, 14970218, 17145710]

Intercellular roles and location: intracellular